Model of the TORC1 signaling circuit in yeast
State Transitions in the TORC1 Signaling Pathway and Information Processing in Saccharomyces cerevisiae. James E. Hughes Hallett, et al. Genetics. 2014 Oct;198(2):773-786. PMC4196627, F7

Model of the TORC1 signaling circuit in yeast. The TORC1 circuit behaves as an energy management system with specific nutrient, energy, and stress sensors driving the system between alternate signaling states, shown schematically in red and green boxes. See the text for details.
